Pathway figure: Targeting choroid plexus epithelium as a novel therapeutic strategy for hydrocephalus
Paper: Targeting choroid plexus epithelium as a novel therapeutic strategy for hydrocephalus. Yijian Yang, et al. J Neuroinflammation. 2022;19:156. PMC9205094, F4
Possible Mus musculus genes, matched automatically to the figure's text: Tlr4, Aqp1, H20

Caption: Therapy of hydrocephalus. At present, there are many methods that have been clinically applied or may be used as a target for the treatment of hydrocephalus. Choroid plexus cauterization is one of the important representatives of surgical methods. Cell transplantation of CPE is a research hotspot in the future. Upregulation of transporters is an effective way, both in transport capacity and protein quantity. In addition, using special drug blocking or gene knockout to inhibit inflammatory response pathway and some important transporters, such as AQP1 and Na+-K+-ATPase, is also a hot research direction
